Olig1 (MGI:MGI:1355334)
Organism: Mus musculus
Type: Gene Ontology causal activity model

Annotated activities:
- Olig1 has DNA-binding transcription factor activity [sequence similarity: PMID 10719889]
- Olig1 acts causally upstream of or within regulation of DNA-templated transcription [sequence similarity: PMID 10719889]
- Olig1 acts causally upstream of or within neuron fate commitment [mutant phenotype: PMID 11955448]
Other statements:
- Olig1 (part of transcription regulator complex) [sequence similarity: PMID 10719889]